Class: G protein-coupled receptor

Ligands:
Endogenous: LXA4 (agonist, full agonist, non-selective; pEC50 9.7; human; PMID 20080636)
Endogenous: resolvin D1 (agonist, full agonist, non-selective; pEC50 11.1; human; PMID 20080636)
RvD1-ME (agonist, full agonist; pEC50 11.3; human; PMID 22449948)
[3H]resolvin D1 (agonist; pKd 9.7; human; PMID 20080636)

Rank order of potency: resolvin D1 > LXA4 (Human)

Target: GPR32
Family: Class A Orphans with emerging pharmacology
Genes: human GPR32